SynGO synapse annotation of Cbln3
Organism: Mus musculus
Type: Gene Ontology causal activity model
Rationale: Figure 6c,d: Immunogold EM imaging of mouse cerebellum showed particles for Cbln3 were exclusively detected in the synaptic cleft between parallel fiber synaptic terminals.. Experimental description: M&M: "For production of a polyclonal antibody to Cbln3, cDNA fragment, which is preceded with a BamHI site and encodes 41-74 amino acid residues (NM198114; putative cerebellin-3 peptide for 59-74 and its preceding sequence for 41-58), was obtained by PCR. After the TA cloning using a pGEM-T Easy Vector System I kit (Promega, Madison, WI, USA), cDNA fragments were sequenced and excised by BamHI and EcoRI. These fragments were subcloned into Bam- HI / EcoRI site of pGEX4T-2 plasmid (GE Healthcare Bio-Sciences) for expression of glutathione S-transferase (GST) fusion proteins. GST fusion proteins were purified using glutathione-Sepharose 4B (GE Healthcare Bio-Sciences), according to the manufacturer's instruc- tions, and used for immunization to New Zealand White rabbits. Antigens were emulsified with Freund's complete or incomplete adjuvant (DIFCO, Detroit, MI, USA) and injected subcutaneously at intervals of 2 weeks. After the sixth injection, immunoglobulins specific to antigens were affinity-purified using synthetic peptide of 41-58 amino acid residues coupled to CNBr-activated Sepharose 4B (GE Healthcare Bio-Sciences).
Gene products: Cbln3

Annotated activities:
1. activity of Cbln3 [electron microscopy, immunodetection assay: PMID 17331201]
   occurs in: synaptic cleft (part of parallel fiber to Purkinje cell synapse) [PMID 17331201]